Possible Homo sapiens genes, matched automatically to the figure's text: CD36, FADS2, FASN, GLA, EDA, MT-TA, FADS1, ACSL3, GPX4, PEBP1, ELOVL5, ELOVL2, ACSL4, LPCAT3, ADA

Caption: Lipid metabolic pathways that regulate ferroptosis. (a) In cells, PUFAs can accumulate through the ω-6 de novo PUFA biosynthesis pathway and fatty acid transport pathways via fatty acid translocase (FAT/CD36), fatty acid transport protein (FATP) and fatty acid binding protein (FABP). Imported linoleic acid (LA) is metabolized by elongation of very long-chain fatty acid protein (ELOVL) and fatty acid desaturases (FADS) to synthesize AA and AdA, which are utilized to produce membrane phospholipids. (b) Additionally, AA can be directly imported and transported by FAT/CD36, FATP and FABP proteins. In particular, CD36 activates cytoplasmic phospholipase A2 (cPLA2), releasing AA from phospholipids. The intracellular pools of AA might be the critical checkpoint in ferroptosis and AA-mediated cellular signaling. (c) In contrast, monounsaturated fatty acid (MUFA), which is catalyzed from palmitate, a saturated fatty acid (SFA) by stearyl-CoA desaturase-1 (SCD1), is incorporated into phospholipids in an ACSL3-dependent manner, thereby interfering with the formation of PUFA-phospholipids and protecting cells from ferroptosis. Under glucose deprivation conditions, the depletion of ATPs activate the AMP-activated protein kinase (AMPK) pathway, which suppresses de novo lipogenesis by phosphorylating and inhibiting acetyl-CoA carboxylase (ACC). As a result, the levels of not only palmitate but also dihomo-γ-linolenic acid (DGLA) and AA are reduced upon glucose starvation, preventing ferroptosis. (d) The mevalonate pathway also provides several critical regulatory axes. Isopentenyl pyrophosphate (IPP) is required for the isopentenylation of selenocysteine-tRNA, leading to the synthesis of selenoproteins, including GPX4. Inhibition of HMG-CoA reductase (HMGCR) by statins might induce ferroptosis by inactivating GPX4. FIN56, a class III FIN, degrades GPX4 and activates squalene synthase (SQS). Activation of SQS results in the squalene depletion of coenzyme Q10 (CoQ10), contributing to ferroptosis. In contrast, inhibition of SQS leads to squalene depletion and facilitates ferroptosis in lymphoma, as squalene also possesses antiferroptotic activity.
Paper: Lipid Metabolism and Ferroptosis. Ji-Yoon Lee, et al. Biology (Basel). 2021 Mar;10(3):184. PMC8000263, F2
Pathway figure: Lipid metabolic pathways that regulate ferroptosis
